Left side:
- 2 x chloride (inside): CHEBI:17996; formula Cl, charge -1; SMILES [Cl-]
- H(+) [hydron] (outside): CHEBI:15378; formula H, charge 1; SMILES [H+]
Right side:
- 2 x chloride (outside): CHEBI:17996; formula Cl, charge -1; SMILES [Cl-]
- H(+) [hydron] (inside): CHEBI:15378; formula H, charge 1; SMILES [H+]
Reaction SMILES (left to right): [Cl-].[Cl-].[H+]>>[Cl-].[Cl-].[H+]
Status: approved, transport across a membrane, chemically balanced.

Enzymes curated in Swiss-Prot (77 proteins, 71 organisms):
- Escherichia coli (strain K12): clcA, H(+)/Cl(-) exchange transporter ClcA (P37019; experimental; PMID:14985752, PMID:16905147)
- Homo sapiens (Human): CLCN5, H(+)/Cl(-) exchange transporter 5 (P51795; curator inference; PMID:20466723); CLCN6, H(+)/Cl(-) exchange transporter 6 (P51797; physiological direction left-to-right; experimental; PMID:20466723, PMID:33217309); CLCN7, H(+)/Cl(-) exchange transporter 7 (P51798; curator inference; PMID:18449189)
- Arabidopsis thaliana (Mouse-ear cress): CLC-E, Chloride channel protein CLC-e (Q8GX93; by similarity)
- Bos taurus (Bovine): CLCN7, H(+)/Cl(-) exchange transporter 7 (Q4PKH3; by similarity)
- Cavia porcellus (Guinea pig): CLCN5, H(+)/Cl(-) exchange transporter 5 (Q99P66; by similarity)
- Citrobacter koseri (strain ATCC BAA-895 / CDC 4225-83 / SGSC4696): clcA, H(+)/Cl(-) exchange transporter ClcA (A8ALD3; by sequence model)
- Cronobacter sakazakii (strain ATCC BAA-894) (Enterobacter sakazakii): clcA, H(+)/Cl(-) exchange transporter ClcA (A7MGR4; by sequence model)
- Escherichia coli (strain 55989 / EAEC): clcA, H(+)/Cl(-) exchange transporter ClcA (B7LGL7; by sequence model)
- Escherichia coli (strain ATCC 8739 / DSM 1576 / NBRC 3972 / NCIMB 8545 / WDCM 00012 / Crooks): clcA, H(+)/Cl(-) exchange transporter ClcA (B1IQI5; by sequence model)
- Escherichia coli (strain K12 / DH10B): clcA, H(+)/Cl(-) exchange transporter ClcA (B1XD25; by sequence model)
- Escherichia coli (strain K12 / MC4100 / BW2952): clcA, H(+)/Cl(-) exchange transporter ClcA (C4ZRP8; by sequence model)
- Escherichia coli (strain SE11): clcA, H(+)/Cl(-) exchange transporter ClcA (B6HZD1; by sequence model)
- Escherichia coli (strain SMS-3-5 / SECEC): clcA, H(+)/Cl(-) exchange transporter ClcA (B1LGV8; by sequence model)
- Escherichia coli (strain UTI89 / UPEC): clcA, H(+)/Cl(-) exchange transporter ClcA (Q1RG33; by sequence model)
- Escherichia coli O127:H6 (strain E2348/69 / EPEC): clcA, H(+)/Cl(-) exchange transporter ClcA (B7UIK2; by sequence model)
- Escherichia coli O139:H28 (strain E24377A / ETEC): clcA, H(+)/Cl(-) exchange transporter ClcA (A7ZHP7; by sequence model)
- Escherichia coli O157:H7: clcA, H(+)/Cl(-) exchange transporter ClcA (P58244; by sequence model)
- Escherichia coli O157:H7 (strain EC4115 / EHEC): clcA, H(+)/Cl(-) exchange transporter ClcA (B5Z0D5; by sequence model)
- Escherichia coli O17:K52:H18 (strain UMN026 / ExPEC): clcA, H(+)/Cl(-) exchange transporter ClcA (B7N824; by sequence model)
- Escherichia coli O1:K1 / APEC: clcA, H(+)/Cl(-) exchange transporter ClcA (A1A7K1; by sequence model)
- Escherichia coli O45:K1 (strain S88 / ExPEC): clcA, H(+)/Cl(-) exchange transporter ClcA (B7MBD8; by sequence model)
- Escherichia coli O6:H1 (strain CFT073 / ATCC 700928 / UPEC): clcA, H(+)/Cl(-) exchange transporter ClcA (Q8FL15; by sequence model)
- Escherichia coli O6:K15:H31 (strain 536 / UPEC): clcA, H(+)/Cl(-) exchange transporter ClcA (Q0TLH6; by sequence model)
- Escherichia coli O7:K1 (strain IAI39 / ExPEC): clcA, H(+)/Cl(-) exchange transporter ClcA (B7NIB8; by sequence model)
- Escherichia coli O8 (strain IAI1): clcA, H(+)/Cl(-) exchange transporter ClcA (B7M196; by sequence model)
- Escherichia coli O81 (strain ED1a): clcA, H(+)/Cl(-) exchange transporter ClcA (B7MP17; by sequence model)
- Escherichia coli O9:H4 (strain HS): clcA, H(+)/Cl(-) exchange transporter ClcA (A7ZWA3; by sequence model)
- Escherichia fergusonii (strain ATCC 35469 / DSM 13698 / CCUG 18766 / IAM 14443 / JCM 21226 / LMG 7866 / NBRC 102419 / NCTC 12128 / CDC 0568-73): clcA, H(+)/Cl(-) exchange transporter ClcA (B7LWB6; by sequence model)
- Klebsiella pneumoniae subsp. pneumoniae (strain ATCC 700721 / MGH 78578): clcA, H(+)/Cl(-) exchange transporter ClcA (A6T4V9; by sequence model)
- Klebsiella variicola (strain 342) (Klebsiella pneumoniae): clcA, H(+)/Cl(-) exchange transporter ClcA (B5Y1L4; by sequence model)
- Mus musculus (Mouse): Clcn6, H(+)/Cl(-) exchange transporter 6 (O35454; physiological direction left-to-right; by similarity); Clcn7, H(+)/Cl(-) exchange transporter 7 (O70496; by similarity); Clcn5, H(+)/Cl(-) exchange transporter 5 (Q9WVD4; by similarity)
- Oryctolagus cuniculus (Rabbit): CLCN6, H(+)/Cl(-) exchange transporter 6 (Q9TT16; physiological direction left-to-right; by similarity); CLCN5, H(+)/Cl(-) exchange transporter 5 (Q9TTU3; by similarity)
- Pongo abelii (Sumatran orangutan) (Pongo pygmaeus abelii): CLCN5, H(+)/Cl(-) exchange transporter 5 (Q5RBK4; by similarity)
- Rattus norvegicus (Rat): Clcn5, H(+)/Cl(-) exchange transporter 5 (P51796; by similarity); Clcn7, H(+)/Cl(-) exchange transporter 7 (P51799; by similarity)
- Salmonella agona (strain SL483): clcA, H(+)/Cl(-) exchange transporter ClcA (B5F8R6; by sequence model)
- Salmonella arizonae (strain ATCC BAA-731 / CDC346-86 / RSK2980): clcA, H(+)/Cl(-) exchange transporter ClcA (A9MPK6; by sequence model)
- Salmonella choleraesuis (strain SC-B67): clcA, H(+)/Cl(-) exchange transporter ClcA (Q57T52; by sequence model)
- Salmonella dublin (strain CT_02021853): clcA, H(+)/Cl(-) exchange transporter ClcA (B5FJ02; by sequence model)
- Salmonella enteritidis PT4 (strain P125109): clcA, H(+)/Cl(-) exchange transporter ClcA (B5R3G7; by sequence model)
- Salmonella gallinarum (strain 287/91 / NCTC 13346): clcA, H(+)/Cl(-) exchange transporter ClcA (B5RHE1; by sequence model)
- Salmonella heidelberg (strain SL476): clcA, H(+)/Cl(-) exchange transporter ClcA (B4TK31; by sequence model)
- Salmonella newport (strain SL254): clcA, H(+)/Cl(-) exchange transporter ClcA (B4SUY5; by sequence model)
- Salmonella paratyphi A (strain AKU_12601): clcA, H(+)/Cl(-) exchange transporter ClcA (B5BL83; by sequence model)
- Salmonella paratyphi A (strain ATCC 9150 / SARB42): clcA, H(+)/Cl(-) exchange transporter ClcA (Q5PD50; by sequence model)
- Salmonella paratyphi B (strain ATCC BAA-1250 / SPB7): clcA, H(+)/Cl(-) exchange transporter ClcA (A9N0Q1; by sequence model)
- Salmonella paratyphi C (strain RKS4594): clcA, H(+)/Cl(-) exchange transporter ClcA (C0Q5R6; by sequence model)
- Salmonella schwarzengrund (strain CVM19633): clcA, H(+)/Cl(-) exchange transporter ClcA (B4TXQ7; by sequence model)
- Salmonella typhi: clcA, H(+)/Cl(-) exchange transporter ClcA (Q8Z9B3; by sequence model)
- Salmonella typhimurium (strain LT2 / SGSC1412 / ATCC 700720): clcA, H(+)/Cl(-) exchange transporter ClcA (Q8ZRP8; by sequence model)
- Shigella boydii serotype 18 (strain CDC 3083-94 / BS512): clcA, H(+)/Cl(-) exchange transporter ClcA (B2U300; by sequence model)
- Shigella boydii serotype 4 (strain Sb227): clcA, H(+)/Cl(-) exchange transporter ClcA (Q325Y4; by sequence model)
- Shigella dysenteriae serotype 1 (strain Sd197): clcA, H(+)/Cl(-) exchange transporter ClcA (Q32JV3; by sequence model)
- Shigella flexneri: clcA, H(+)/Cl(-) exchange transporter ClcA (P59639; by sequence model)
- Shigella flexneri serotype 5b (strain 8401): clcA, H(+)/Cl(-) exchange transporter ClcA (Q0T851; by sequence model)
- Shigella sonnei (strain Ss046): clcA, H(+)/Cl(-) exchange transporter ClcA (Q3Z5K2; by sequence model)
- Sus scrofa (Pig): CLCN5, H(+)/Cl(-) exchange transporter 5 (Q9GKE7; by similarity)
- Vibrio campbellii (strain ATCC BAA-1116): clcA, H(+)/Cl(-) exchange transporter ClcA (A7N6K9; by sequence model)
- Vibrio cholerae serotype O1 (strain ATCC 39315 / El Tor Inaba N16961): clcA, H(+)/Cl(-) exchange transporter ClcA (Q9KM62; by sequence model)
- Vibrio cholerae serotype O1 (strain ATCC 39541 / Classical Ogawa 395 / O395): clcA, H(+)/Cl(-) exchange transporter ClcA (A5F0D5; by sequence model)
- Vibrio cholerae serotype O1 (strain M66-2): clcA, H(+)/Cl(-) exchange transporter ClcA (C3LVE3; by sequence model)
- Vibrio parahaemolyticus serotype O3:K6 (strain RIMD 2210633): clcA, H(+)/Cl(-) exchange transporter ClcA (Q87GZ9; by sequence model)
- Vibrio vulnificus (strain CMCP6): clcA, H(+)/Cl(-) exchange transporter ClcA (Q8D6J0; by sequence model)
- Vibrio vulnificus (strain YJ016): clcA, H(+)/Cl(-) exchange transporter ClcA (Q7MDF0; by sequence model)
- Yersinia pestis: clcA, H(+)/Cl(-) exchange transporter ClcA (Q8ZBM0; by sequence model)
- Yersinia pestis (strain Pestoides F): clcA, H(+)/Cl(-) exchange transporter ClcA (A4TPW7; by sequence model)
- Yersinia pestis bv. Antiqua (strain Angola): clcA, H(+)/Cl(-) exchange transporter ClcA (A9R1E4; by sequence model)
- Yersinia pestis bv. Antiqua (strain Antiqua): clcA, H(+)/Cl(-) exchange transporter ClcA (Q1C3X2; by sequence model)
- Yersinia pestis bv. Antiqua (strain Nepal516): clcA, H(+)/Cl(-) exchange transporter ClcA (Q1CLU6; by sequence model)
- Yersinia pseudotuberculosis serotype IB (strain PB1/+): clcA, H(+)/Cl(-) exchange transporter ClcA (B2K549; by sequence model)
- Yersinia pseudotuberculosis serotype O:1b (strain IP 31758): clcA, H(+)/Cl(-) exchange transporter ClcA (A7FM08; by sequence model)
- Yersinia pseudotuberculosis serotype O:3 (strain YPIII): clcA, H(+)/Cl(-) exchange transporter ClcA (B1JK21; by sequence model)

Literature: PMID:20466723, PMID:33217309

These participants make up RHEA:29567: 2 chloride(in) + H(+)(out) = 2 chloride(out) + H(+)(in)
Cross-references: EcoCyc RXN0-2501; MetaCyc RXN0-2501
